19-Hydroxycucurbitadienol
KEGG compound C22433

Properties:
* Formula: C30H50O2
* Exact mass: 442.3811
* Mol weight: 442.72

Reactions:
* Cucurbitadienol + [Reduced NADPH---hemoprotein reductase] + Oxygen <=> 19-Hydroxycucurbitadienol + [Oxidized NADPH---hemoprotein reductase] + H2O (R12833, EC 1.14.14.-)
* 19-Hydroxycucurbitadienol + [Reduced NADPH---hemoprotein reductase] + Oxygen <=> 19,25-Dihydroxycucurbitadienol + [Oxidized NADPH---hemoprotein reductase] + H2O (R12834, EC 1.14.14.-)

Pathways:
* Biosynthesis of various alkaloids (map00996)
* Biosynthesis of secondary metabolites (map01110)

Classification:
* Lipids > ST  Sterol lipids > ST01 Sterols > ST0101 Cholesterol and derivatives

Cross-references:
* PubChem: 497619792
